Data on one enzyme class from the literature (BRENDA)
Reaction: phosphoenolpyruvate + D-mannose 6-phosphate + H2O = 3-deoxy-D-glycero-D-galacto-nononate 9-phosphate + phosphate
Natural substrates and products in Homo sapiens: phosphoenolpyruvate + D-mannose 6-phosphate + H2O -> 3-deoxy-D-glycero-D-galacto-nononate 9-phosphate + phosphate [Hao 2006, Reaves 2008]
Substrates and products in Homo sapiens: phosphoenolpyruvate + D-mannose 6-phosphate + H2O -> 3-deoxy-D-glycero-D-galacto-nononate 9-phosphate + phosphate (the enzyme prefers N-acetyl-D-mannose 6-phosphate over D-mannose 6-phosphate in the production of phosphorylated forms of N-acetylneuraminic acid and 2-dehydro-3-deoxy-D-glycero-D-galacto-nononic acid) [Lawrence 2000]; phosphoenolpyruvate + N-acetyl-D-mannosamine 6-phosphate + H2O -> ? + phosphate (the enzyme prefers N-acetyl-D-mannose 6-phosphate over D-mannose 6-phosphate in the production of phosphorylated forms of N-acetylneuraminic acid and 2-dehydro-3-deoxy-D-glycero-D-galacto-nononic acid) [Lawrence 2000]
KM in Homo sapiens: 2.5-5 mM for D-mannose 6-phosphate (mutant enzyme M42L, at pH 7.5 and 37°C) [Hao 2006]; 2.62 mM for D-mannose 6-phosphate (wild type enzyme, at pH 7.5 and 37°C) [Hao 2006]
kcat in Homo sapiens: 0.0011 s-1 for D-mannose 6-phosphate (wild type enzyme, at pH 7.5 and 37°C) [Hao 2006]; 0.0083 s-1 for D-mannose 6-phosphate (mutant enzyme M42L, at pH 7.5 and 37°C) [Hao 2006]
kcat/KM in Homo sapiens: 0.000327 mM-1 s-1 for D-mannose 6-phosphate (mutant enzyme M42L, at pH 7.5 and 37°C) [Hao 2006]; 0.000426 mM-1 s-1 for D-mannose 6-phosphate (wild type enzyme, at pH 7.5 and 37°C) [Hao 2006]
Variants in Homo sapiens: M42L (the M42L mutant of N-acetylneuraminic acid-9-phosphate synthase, like the wild type enzyme, shows the additional 2-keto-3-deoxy-D-glycero-D-galacto-nonulosonic acid-9-phosphate synthase activity) [Hao 2006]; M42T (the mutation of N-acetylneuraminic acid-9-phosphate synthase abolishes its 2-keto-3-deoxy-D-glycero-D-galacto-nonulosonic acid-9-phosphate synthase activity) [Hao 2006]; R96K/R100S/E103Q/V105I/V195A (the mutant of N-acetylneuraminic acid-9-phosphate synthase has significant 2-keto-3-deoxy-D-glycero-D-galacto-nonulosonic acid-9-phosphate synthase activity) [Hao 2006]; replacement of the antifreeze-like domain of human N-acetylneuraminic acid phosphate synthase with the mouse antifreeze-like domain impacts both N-acetylneuraminic acid 9-phosphate synthase and 2-keto-3-deoxy-D-glycero-D-galacto-nonulosonic acid 9-phosphate synthase activities [Reaves 2008]
Subunits in Homo sapiens: x * 40308, calculated from sequence [Lawrence 2000]
Molecular weight in Homo sapiens: 40000 Da [Lawrence 2000]
pH optimum in Homo sapiens: 7 (assay at) [Lawrence 2000]
Temperature optimum in Homo sapiens: 37 °C (assay at) [Lawrence 2000]
Cloning in Homo sapiens: expressed in Escherichia coli BL21(DE3) Gold cells [Hao 2006]; expressed in Escherichia coli BL21-AI cells [Reaves 2008]; the gene partially restores sialic acid synthase activity in a neuB-negative mutant of Escherichia coli and results in N-acetylneuraminic acid (Neu5Ac) and 2-dehydro-3-deoxy-D-glycero-D-galacto-nononic acid production in insect cells upon recombinant baculovirus infection [Lawrence 2000]
Purification in Homo sapiens: nickel affinity column chromatography [Hao 2006]; glutathione agarose column chromatography [Reaves 2008]
Natural substrates and products in Oncorhynchus mykiss: phosphoenolpyruvate + D-mannose 6-phosphate + H2O -> 3-deoxy-D-glycero-D-galacto-nononate 9-phosphate + phosphate (the enzyme participates in the biosynthesis of the sialic acid 3-deoxy-D-glycero-D-galacto-nononate) [Angata 1999a]
Substrates and products in Oncorhynchus mykiss: phosphoenolpyruvate + D-mannose 6-phosphate + H2O -> 3-deoxy-D-glycero-D-galacto-nononate 9-phosphate + phosphate (phosphoenolpyruvate i.e. 2-(phosphonooxy)-2-propenoate) [Angata 1999a]
Metals and ions in Oncorhynchus mykiss: Mn2+ (maximal activity in presence of Mn2+) [Angata 1999a]
Inhibitors (-) in Oncorhynchus mykiss: EDTA (the enzyme is active in the absence of exogenously added divalent cations but lost all activity when incubated before assay with 5 mM EDTA. The lost enzyme activity is restored to 2.43 times higher levels of the original one by the addition of 1 mM MnCl2, CoCl2, or NiCl2 and to one-third the original activity by 1 mM MgCl2. The other cations (Ca2+, Fe2+, Cu2+, and Zn2+) do not restore enzyme activity) [Angata 1999a]; NaCl (activity is reduced by about 50% in the presence of 150 mM NaCl compared with the activity without added NaCl) [Angata 1999a]
KM in Oncorhynchus mykiss: 3.66 mM for D-mannose 6-phosphate (pH 7.0, 25°C) [Angata 1999a]
Specific activity in Oncorhynchus mykiss: 0.0009 µmol/min/mg (pH 7.0, 25°C, the 50fold purified enzyme from testis is unstable, preventing further purification of this enzyme activity) [Angata 1999a]
Source tissue in Oncorhynchus mykiss: liver (specific activity is 33fold lower than in testis) [Angata 1999a]; testis [Angata 1999a]
Molecular weight in Oncorhynchus mykiss: 80000 Da (gel filtration) [Angata 1999a]
pH optimum in Oncorhynchus mykiss: 7-8 [Angata 1999a]
Natural substrates and products in Bacteroides thetaiotaomicron: phosphoenolpyruvate + D-mannose 6-phosphate + H2O <=> 3-deoxy-D-glycero-D-galacto-nononate 9-phosphate + phosphate (the 3-deoxy-D-glycero-D-galacto-nononate unit might be used to protect the cell from bacteriophage invasion and/or to mimic the human epithelial cell surface) [Wang 2008]
Substrates and products in Bacteroides thetaiotaomicron: phosphoenolpyruvate + D-mannose 6-phosphate + H2O <=> 3-deoxy-D-glycero-D-galacto-nononate 9-phosphate + phosphate (the enzyme is specific for mannose 6-phosphate) [Wang 2008]
KM in Bacteroides thetaiotaomicron: 0.11 mM for phosphoenolpyruvate (pH 7.5, 25°C) [Wang 2008]; 1.4 mM for D-mannose 6-phosphate (pH 7.5, 25°C) [Wang 2008]
kcat in Bacteroides thetaiotaomicron: 0.017 s-1 for phosphoenolpyruvate (pH 7.5, 25°C) [Wang 2008]; 0.017 s-1 for D-mannose 6-phosphate (pH 7.5, 25°C) [Wang 2008]
kcat/KM in Bacteroides thetaiotaomicron: 0.012 mM-1 s-1 for D-mannose 6-phosphate (pH 7.5, 25°C) [Wang 2008]; 0.15 mM-1 s-1 for phosphoenolpyruvate (pH 7.5, 25°C) [Wang 2008]
pH optimum in Bacteroides thetaiotaomicron: 7.5 (assay at) [Wang 2008]
Temperature optimum in Bacteroides thetaiotaomicron: 25 °C (assay at) [Wang 2008]
Natural substrates and products in Chlorocebus aethiops: phosphoenolpyruvate + D-mannose 6-phosphate + H2O -> 3-deoxy-D-glycero-D-galacto-nononate 9-phosphate + phosphate [Angata 1999b]
Source tissue in Chlorocebus aethiops: COS-7 cell [Angata 1999b]
Natural substrates and products in Mus musculus: phosphoenolpyruvate + D-mannose 6-phosphate + H2O -> 3-deoxy-D-glycero-D-galacto-nononate 9-phosphate + phosphate [Angata 1999b]
Source tissue in Mus musculus: B-16 cell [Angata 1999b]

Enzyme: EC 2.5.1.132: 3-deoxy-D-glycero-D-galacto-nononate 9-phosphate synthase.
Class: Transferases > Transferring alkyl or aryl groups, other than methyl groups > Transferring alkyl or aryl groups, other than methyl groups (only sub-subclass identified to date)
Synonyms: 2-keto-3-deoxy-D-glycero-D-galacto-9-phosphonononic acid synthase, 2-keto-3-deoxy-D-glycero-D-galacto-nonulosonic acid 9-phosphate synthase, BT1714, KDN 9-phosphate synthase, KDN-9-P synthase, KDN-9-phosphate synthetase, KDN-9P synthase, N-acetylneuraminic acid phosphate synthase, Neu5Ac 9-phosphate synthase, neu5ac-9-P synthase, NeuNAc-9-P synthase
MetaCyc pathways: CMP-2-keto-3-deoxy-D-glycero-D-galacto-nononate biosynthesis
Protein in Homo sapiens: studied in [Hao 2006, Reaves 2008]; NANS (Q9NR45) [Lawrence 2000]
Names used in Homo sapiens: 2-keto-3-deoxy-D-glycero-D-galacto-nonulosonic acid 9-phosphate synthase [Hao 2006, Reaves 2008]; Neu5Ac 9-phosphate synthase (shows also -keto-3-deoxy-D-glycero-D-galacto-nonulosonic acid-9-phosphate synthase activity) [Hao 2006]; neu5ac-9-P synthase (shows also -keto-3-deoxy-D-glycero-D-galacto-nonulosonic acid-9-phosphate synthase activity) [Hao 2006]; N-acetylneuraminic acid phosphate synthase (also exhibits 2-keto-3-deoxy-D-glycero-D-galacto-nonulosonic acid 9-phosphate synthase activity) [Reaves 2008]; NeuNAc-9-P synthase [Reaves 2008]
Protein in Oncorhynchus mykiss: studied in [Angata 1999a]
Names used in Oncorhynchus mykiss: 2-keto-3-deoxy-D-glycero-D-galacto-9-phosphonononic acid synthase [Angata 1999a]; KDN-9-phosphate synthetase [Angata 1999a]
Protein in Bacteroides thetaiotaomicron: BT_1714 (Q8A711) [Wang 2008]
Names used in Bacteroides thetaiotaomicron: BT1714 [Wang 2008]; KDN-9P synthase [Wang 2008]
Protein in Chlorocebus aethiops: studied in [Angata 1999b]
Names used in Chlorocebus aethiops: KDN 9-phosphate synthase [Angata 1999b]; KDN-9-P synthase [Angata 1999b]
Protein in Mus musculus: studied in [Angata 1999b]
Names used in Mus musculus: KDN 9-phosphate synthase [Angata 1999b]; KDN-9-P synthase [Angata 1999b]

References:
[Hao 2006] Hao, J.; Vann, W.F.; Hinderlich, S.; Sundaramoorthy, M. Elimination of 2-keto-3-deoxy-D-glycero-D-galacto-nonulosonic acid 9-phosphate synthase activity from human N-acetylneuraminic acid 9-phosphate synthase by a single mutation (2006), Biochem. J., 397, 195-201.
[Reaves 2008] Reaves, M.L.; Lopez, L.C.; Daskalova, S.M. Replacement of the antifreeze-like domain of human N-acetylneuraminic acid phosphate synthase with the mouse antifreeze-like domain impacts both N-acetylneuraminic acid 9-phosphate synthase and 2-keto-3-deoxy-D-glycero-D-galacto-nonulosonic acid 9-phosphate synthase activities (2008), BMB rep., 41, 72-78.
[Angata 1999a] Angata, T.; Nakata, D.; Matsuda, T.; Kitajima, K.; Troy, F.A. Biosynthesis of KDN (2-keto-3-deoxy-D-glycero-D-galacto-nononic acid). Identification and characterization of a KDN-9-phosphate synthetase activity from trout testis (1999), J. Biol. Chem., 274, 22949-22956.
[Angata 1999b] Angata, T.; Nakata, D.; Matsuda, T.; Kitajima, K. Elevated expression of free deaminoneuraminic acid in mammalian cells cultured in mannose-rich media (1999), Biochem. Biophys. Res. Commun., 261, 326-331.
[Wang 2008] Wang, L.; Lu, Z.; Allen, K.; Mariano, P.; Dunaway-Mariano, D. Human symbiont Bacteroides thetaiotaomicron synthesizes 2-keto-3-deoxy-D-glycero-D-galacto-nononic acid (KDN) (2008), Chem. Biol., 15, 893-897.
[Lawrence 2000] Lawrence, S.M.; Huddleston, K.A.; Pitts, L.R.; Nguyen, N.; Lee, Y.C.; Vann, W.F.; Coleman, T.A.; Betenbaugh, M.J. Cloning and expression of the human N-acetylneuraminic acid phosphate synthase gene with 2-keto-3-deoxy-D-glycero-D-galacto-nononic acid biosynthetic ability (2000), J. Biol. Chem., 275, 17869-17877.